Relations of Homo sapiens 13-cis-retinol in HumanCyc, through Pathway Commons
These relations were computed from reaction records, so a cited paper may support only one of the underlying steps.

13-cis-retinol is used to produce 13-cis-retinal.